S-methyl-5'-thioinosine phosphorylase
Rhea reaction RHEA:30643

Enzyme classification: EC 2.4.2.44, S-methyl-5'-thioinosine phosphorylase
Equation: S-methyl-5'-thioinosine + phosphate = 5-(methylsulfanyl)-alpha-D-ribose 1-phosphate + hypoxanthine
Left side:
- S-methyl-5'-thioinosine [5'-S-methyl-5'-thioinosine]: CHEBI:48595; formula C11H14N4O4S, charge 0; SMILES CSC[C@H]1O[C@@H](n2cnc3c(O)ncnc32)[C@H](O)[C@@H]1O
- phosphate [hydrogenphosphate]: CHEBI:43474; formula HO4P, charge -2; SMILES O=P([O-])([O-])O
Right side:
- 5-(methylsulfanyl)-alpha-D-ribose 1-phosphate [S-methyl-5-thio-α-D-ribose 1-phosphate(2−)]: CHEBI:58533; formula C6H11O7PS, charge -2; SMILES CSC[C@H]1O[C@H](OP(=O)([O-])[O-])[C@H](O)[C@@H]1O
- hypoxanthine: CHEBI:17368; formula C5H4N4O, charge 0; SMILES O=c1[nH]cnc2nc[nH]c12
Reaction SMILES (left to right): CSC[C@H]1O[C@@H](N2C=NC3=C2N=CN=C3O)[C@H](O)[C@@H]1O.O=P([O-])([O-])O>>CSC[C@H]1O[C@H](OP(=O)([O-])[O-])[C@H](O)[C@@H]1O.O=C1NC=NC2=C1N/C=N\2
Status: approved, chemically balanced.
Cross-references: MetaCyc RXN-12241; KEGG R09668

Enzymes curated in Swiss-Prot (12 proteins, 12 organisms):
- Plasmodium falciparum (isolate 3D7): PNP, Purine nucleoside phosphorylase (Q8I3X4; experimental; PMID:14982926, PMID:18957439, PMID:24416224)
- Pseudomonas aeruginosa (strain ATCC 15692 / DSM 22644 / CIP 104116 / JCM 14847 / LMG 12228 / 1C / PRS 101 / PAO1): PA3004, S-methyl-5'-thioinosine phosphorylase (Q9HZK1; physiological direction left-to-right; experimental; PMID:21197954)
- Methanocaldococcus jannaschii (strain ATCC 43067 / DSM 2661 / JAL-1 / JCM 10045 / NBRC 100440) (Methanococcus jannaschii): MJ0060, Probable S-methyl-5'-thioinosine phosphorylase (Q60367; physiological direction left-to-right; by sequence model)
- Methanopyrus kandleri (strain AV19 / DSM 6324 / JCM 9639 / NBRC 100938): MK0021, Probable S-methyl-5'-thioinosine phosphorylase (Q8TZB4; physiological direction left-to-right; by sequence model)
- Methanosarcina acetivorans (strain ATCC 35395 / DSM 2834 / JCM 12185 / C2A): MA_1409, Probable S-methyl-5'-thioinosine phosphorylase (Q8TQX8; physiological direction left-to-right; by sequence model)
- Methanothermobacter thermautotrophicus (strain ATCC 29096 / DSM 1053 / JCM 10044 / NBRC 100330 / Delta H) (Methanobacterium thermoautotrophicum): MTH_1596, Probable S-methyl-5'-thioinosine phosphorylase (O27633; physiological direction left-to-right; by sequence model)
- Plasmodium falciparum: PNP, Purine nucleoside phosphorylase (Q8T9Z7; by similarity)
- Pseudomonas syringae pv. tomato (strain ATCC BAA-871 / DC3000): PSPTO_3506, Probable S-methyl-5'-thioinosine phosphorylase (Q87ZC3; physiological direction left-to-right; by sequence model)
- Thermodesulfovibrio yellowstonii (strain ATCC 51303 / DSM 11347 / YP87): THEYE_A0977, Probable S-methyl-5'-thioinosine phosphorylase (B5YKP5; physiological direction left-to-right; by sequence model)
- Xanthomonas campestris pv. campestris (strain ATCC 33913 / DSM 3586 / NCPPB 528 / LMG 568 / P 25): XCC1285, Probable S-methyl-5'-thioinosine phosphorylase (Q8PB40; physiological direction left-to-right; by sequence model)
- Xylella fastidiosa (strain 9a5c): XF_2353, Probable S-methyl-5'-thioinosine phosphorylase (Q9PAZ2; physiological direction left-to-right; by sequence model)
- Xylella fastidiosa (strain Temecula1 / ATCC 700964): mtnP, Probable S-methyl-5'-thioinosine phosphorylase (Q87BR7; physiological direction left-to-right; by sequence model)

Literature: PMID:21197954
